nonaprenyl diphosphate biosynthesis II

Source: MetaCyc pathway diagram

Processes:
1. 5 IPP + GGPP => 5 diphosphate + all-trans-nonaprenyl diphosphate
   catalysed by: At1g17050 [chloroplast]; geranylgeranyl-diphosphate all-trans-nonaprenyl diphosphate synthase [endoplasmic reticulum]

Identifier: PWY-6520
